Pathway figure: Two distinct tumor evolution mechanisms revealed by single-nucleus multi-omics
Paper: Single-nucleus multi-omics delineates distinct epigenetic programs associated with tumor progression in lung adenocarcinoma. Yeji Kim, et al. Clin Epigenetics. 2026;18(NA). PMC13200395, F6
Text mining of the figure suggests these Homo sapiens genes: TF, ROS1, SLC34A2, STAT1, GABPA, FOSB, NFIA, ETV1, SMAD3, FOXP2, ETV6, MTOR

Caption: Two distinct tumor evolution mechanisms revealed by single-nucleus multi-omics. In T255, tumorigenesis appears to follow a gradual transition from AT2 toward malignant states, accompanied by progressive changes in chromatin accessibility, transcriptional programs, and transcription factors. In contrast, the T264 sample harboring an SLC34A2-ROS1 fusion lacks a clear AT2-to-tumor transition and exhibited activation of the PI3K/AKT/mTOR pathway, suggesting an alternative oncogenic mechanism independent of AT2 lineage transition. Created with BioRender.com
